MNXR170438: ferredoxin:CoB-CoM heterodisulfide reductase

Reaction: 2 oxidized [2Fe-2S]-[ferredoxin] + coenzyme M + coenzyme B = 2 reduced [2Fe-2S]-[ferredoxin] + coenzyme M-coenzyme B heterodisulfide
Not balanced or not checked.
Compounds:
- oxidized [2Fe-2S]-[ferredoxin] (MNXM1089881; rheaG:10000)
- coenzyme M (MNXM399; chebi:58319), C2H5O3S2, charge -1, SMILES O=S(=O)([O-])CCS
- coenzyme B (MNXM921; chebi:58596), C11H19NO7PS, charge -3, SMILES C[C@@H](OP(=O)([O-])[O-])[C@H](NC(=O)CCCCCCS)C(=O)[O-]
- reduced [2Fe-2S]-[ferredoxin] (MNXM1089882; rheaG:10001)
- coenzyme M-coenzyme B heterodisulfide (MNXM1145; chebi:58411), C13H22NO10PS3, charge -4, SMILES C[C@@H](OP(=O)([O-])[O-])[C@H](NC(=O)CCCCCCSSCCS(=O)(=O)[O-])C(=O)[O-]
EC numbers: 1.8.7.3 (ferredoxin:CoB-CoM heterodisulfide reductase)

The same reaction in each source database:
- Rhea 55160: coenzyme B + coenzyme M + 2 oxidized [2Fe-2S]-[ferredoxin] = coenzyme M-coenzyme B heterodisulfide + 2 reduced [2Fe-2S]-[ferredoxin] + 2 H(+)
